Curated chemical-gene interactions, Comparative Toxicogenomics Database
Organism: Mus musculus

Interactions in context:
- [AM 251 binds to and results in decreased activity of CNR1 protein] which results in decreased susceptibility to the compound (PMID 24211273)
- CNR1 protein affects the susceptibility to the compound (PMID 24211273)

Effects on cell and tissue processes:
- the compound affects adult behavior, in Body Regions (PMID 27449567)
- the compound affects cellular response to toxic substance, in Prosencephalon, Neurons, Cells, Cultured (PMID 24211273)
- [AM 251 binds to and results in decreased activity of CNR1 protein] inhibits the reaction [the compound affects cellular response to toxic substance], in Prosencephalon, Neurons, Cells, Cultured (PMID 24211273)
- the compound results in decreased evoked excitatory postsynaptic potential, in CA1 Region, Hippocampal (PMID 26732435)
- AM 251 inhibits the reaction [the compound results in decreased evoked excitatory postsynaptic potential], in CA1 Region, Hippocampal (PMID 26732435)
- CNR1 gene mutant form inhibits the reaction [the compound results in decreased evoked excitatory postsynaptic potential], in CA1 Region, Hippocampal (PMID 26732435)
- the compound results in decreased exploration behavior, in Body Regions (PMID 27449567)
- the compound results in decreased locomotion involved in locomotory behavior (PMID 31610187)
- the compound affects multicellular organismal homeostasis, in Body Regions (PMID 27449567)
- the compound results in decreased multicellular organismal movement, in Body Regions (PMID 27449567)
- the compound results in increased negative regulation of glutamate secretion, neurotransmission, in CA1 Region, Hippocampal (PMID 26732435)
- AM 251 inhibits the reaction [the compound results in increased negative regulation of glutamate secretion, neurotransmission], in CA1 Region, Hippocampal (PMID 26732435)
- CNR1 gene mutant form inhibits the reaction [the compound results in increased negative regulation of glutamate secretion, neurotransmission], in CA1 Region, Hippocampal (PMID 26732435)
- the compound results in increased negative regulation of long-term synaptic potentiation, in Hippocampus (PMID 26732435)
- the compound results in increased positive regulation of glutamate secretion, neurotransmission, in Hippocampus (PMID 29042214)
- the compound affects positive regulation of neuron apoptotic process, in Prosencephalon, Neurons, Cells, Cultured (PMID 24211273)
- [AM 251 binds to and results in decreased activity of CNR1 protein] inhibits the reaction [the compound affects positive regulation of neuron death], in Prosencephalon, Neurons, Cells, Cultured (PMID 24211273)
- the compound results in decreased positive regulation of response to external stimulus, in Body Regions (PMID 27449567)
- the compound results in increased positive regulation of tonic skeletal muscle contraction, in Body Regions (PMID 27449567)
- 1-(5-bromopentyl)-3-(1-naphthoyl)indole inhibits the reaction [the compound results in decreased prepulse inhibition] (PMID 31610187)
- the compound results in decreased prepulse inhibition (PMID 31610187)
- the compound results in increased reflex, in Oropharynx (PMID 27449567)
- the compound results in increased reflex, in Eyelids (PMID 27449567)
- the compound affects regulation of mechanosensory behavior, in Body Regions (PMID 27449567)
- the compound affects sensory perception of sound (PMID 31610187)
- AM 251 inhibits the reaction [the compound affects sensory perception of sound] (PMID 31610187)
- the compound affects sensory perception of touch, in Head (PMID 31610187)
- the compound affects sensory perception of touch, in Cornea (PMID 31610187)
- the compound affects sensory perception of touch, in Ear Auricle (PMID 31610187)
- AM 251 inhibits the reaction [the compound affects sensory perception of touch], in Head (PMID 31610187)
- AM 251 inhibits the reaction [the compound affects sensory perception of touch], in Cornea (PMID 31610187)
- AM 251 inhibits the reaction [the compound affects sensory perception of touch], in Ear Auricle (PMID 31610187)
- the compound affects startle response, in Body Regions (PMID 27449567)
- the compound affects visual behavior (PMID 31610187)
- AM 251 inhibits the reaction [the compound affects visual behavior] (PMID 31610187)
- the compound affects walking behavior, in Body Regions (PMID 27449567)

Compound: 1-(5-fluoropentyl)-3-(1-naphthoyl)indole (MeSH C582337)
